Csnk2a1 (casein kinase 2 alpha 1)
Rattus norvegicus, PhosphoSitePlus kinase-substrate dataset

Notation: residue and position, then seven residues on each side, with modifiable residues in lower case

Substrates (45):
- Acaca (acetyl-CoA carboxylase alpha): S29 GsVsEDNsEDEIsNL (in vitro)
- Aqp4 (aquaporin 4): S285 MEVEDNRsQVEtEDL (in vitro, human kinase); S315 DEKKGKDssGEVLss (in vitro, human kinase); S276 AAQQTkGsYMEVEDN (in vitro, human kinase)
- Cabs1 (calcium binding protein, spermatid associated 1): T280 DNPEDPLtDEEPADG in CABS1 (in vitro, human kinase)
- Cadps (calcium dependent secretion activator): S5 ___MLDPsssEEEsD (in vitro, human kinase); S6 __MLDPsssEEEsDE (in vitro, human kinase); S7 _MLDPsssEEEsDEI (in vitro, human kinase); S1281 QGISMKDsDEEDEED (in vitro, human kinase)
- Calm3 (calmodulin 3): S102 kDGNGyIsAAELRHV in EF-hand_7 (in vivo and in vitro, human kinase); T80 MARKMkDtDsEEEIR (in vivo and in vitro, human kinase); S82 RKMkDtDsEEEIREA (in vivo and in vitro, human kinase); T118 TNLGEkLtDEEVDEM in EF-hand_7 (in vitro, rabbit kinase); S102 kDGNGyIsAAELRHV in EF-hand_7 (in vitro, rabbit kinase); T80 MARKMkDtDsEEEIR (in vitro, rabbit kinase); S82 RKMkDtDsEEEIREA (in vitro, rabbit kinase); T118 TNLGEkLtDEEVDEM in EF-hand_7 (in vitro, cow kinase); S102 kDGNGyIsAAELRHV in EF-hand_7 (in vitro, cow kinase); T80 MARKMkDtDsEEEIR (in vitro, cow kinase); S82 RKMkDtDsEEEIREA (in vitro, cow kinase); S102 kDGNGyIsAAELRHV in EF-hand_7 (in vitro); T80 MARKMkDtDsEEEIR (in vitro); S82 RKMkDtDsEEEIREA (in vivo and in vitro)
- Cdc37 (cell division cycle 37, HSP90 cochaperone): S13 VWDHIEVsDDEDETH in CDC37_N (in vitro, human kinase); S13 VWDHIEVsDDEDETH in CDC37_N (in vivo and in vitro)
- Cebpb (CCAAT/enhancer binding protein beta): S223 kkAVDKLsDEYKMRR in bZIP_2 (in vivo, human kinase); S223 kkAVDKLsDEYKMRR in bZIP_2 (in vitro, mouse kinase)
- Cpt1a (carnitine palmitoyltransferase 1A): S747 FsSPETDsHRFGKHL in Carn_acyltransf (in vitro); S741 FHISSKFsSPETDsH in Carn_acyltransf (in vitro)
- Creb1 (cAMP responsive element binding protein 1): S111 TIAEsEDsQEsVDsV (in vivo, human kinase); S129 QKRREILsRRPsYRk in pKID (in vitro, human kinase); S143 kILNDLssDAPGVPR in pKID (in vitro, human kinase); S114 EsEDsQEsVDsVtDs in pKID (in vivo, human kinase); S108 QISTIAEsEDsQEsV (in vivo, human kinase); S142 RkILNDLssDAPGVP in pKID (in vitro, human kinase)
- Dlg3 (discs large MAGUK scaffold protein 3): S632 KGVTSNTsDSESSSK (in vivo, human kinase)
- Eif2b5 (eukaryotic translation initiation factor 2B subunit epsilon): S712 LREAEEEssDDD___ in W2 (in vitro); S713 REAEEEssDDD____ in W2 (in vitro)
- Eif4ebp1 (eukaryotic translation initiation factor 4E binding protein 1): S64 FLMECRNsPVAKtPP in eIF_4EBP (in vitro, human kinase); S111 KRAGGEEsQFEMDI_ in eIF_4EBP (in vitro, rabbit kinase); S99 ASQSHLHsSPEDKRA in eIF_4EBP (in vitro, rabbit kinase)
- Eif5 (eukaryotic translation initiation factor 5): S388 KEAEEEssGGEEEDE in W2 (in vitro, rabbit kinase); S387 LKEAEEEssGGEEED in W2 (in vitro, rabbit kinase); S174 DKENGSVsTSETPPP (in vitro, rabbit kinase)
- Gap43 (growth associated protein 43): T88 kEGDGsAttDAAPAt in Neuromodulin (in vitro); T95 ttDAAPAtsPKAEEP in Neuromodulin (in vitro); S96 tDAAPAtsPKAEEPS in Neuromodulin (in vitro); S192 PTETAEssQAEEEkE in Neuromodulin (in vitro); T89 EGDGsAttDAAPAts in Neuromodulin (in vitro); S191 PPTETAEssQAEEEk in Neuromodulin (in vitro)
- Grin2b (glutamate ionotropic receptor NMDA type subunit 2B): S1480 EKLssIEsDV_____ in NMDAR2_C (in vivo and in vitro, human kinase); S1480 EKLssIEsDV_____ in NMDAR2_C (in vivo)
- Ibsp (integrin-binding sialoprotein): S153 KAPKMKEsDEEEEEE in BSP_II (in vitro, human kinase); S31 RRIKAEDsEENGVFK in BSP_II (in vitro, human kinase); S76 EENGDGDssEEEGEE in BSP_II (in vitro, human kinase); S77 ENGDGDssEEEGEEE in BSP_II (in vitro, human kinase)
- Irs1 (insulin receptor substrate 1): S612 DDGyMPMsPGVAPVP (in vitro, human kinase); T502 MGTsPALtGDEAAGA (in vitro, human kinase); S99 HFAIAADsEAEQDSW in PH (in vitro, human kinase); S307 TEsITATsPASMVGG (in vitro, human kinase)
- Jun (Jun proto-oncogene, AP-1 transcription factor subunit): S63 KNSDLLtsPDVGLLK in Jun (in vitro); S73 VGLLKLAsPELERLI in Jun (in vitro)
- L1cam (L1 cell adhesion molecule): S1183 GEyRsLEsDNEEKAF in Bravo_FIGEY (in vitro)
- Max (MYC associated transcriptional regulator X): S11 NDDIEVEsDEEQPRF (in vitro); S2 ______MsDNDDIEV (in vitro)
- Nol3 (nucleolar protein 3): T149 SEAVQPRtPEEPELE (in vitro, human kinase); T149 SEAVQPRtPEEPELE (in vivo)
- Nucleolin (nucleolin multifunctional protein): S213 EEEEEDDsEEEVMEI (in vitro, human kinase); S187 AAPAAPAsEDEDEED (in vitro, human kinase); S34 DsEDEEMsEDEDDss (in vitro, human kinase)
- Odc1 (ornithine decarboxylase 1): S303 VWKEQTGsDDEDESN in Orn_DAP_Arg_deC (in vitro, human kinase)
- Pam (peptidylglycine alpha-amidating monooxygenase): T946 KGFDRVstEGsDQEK (in vitro); S949 DRVstEGsDQEKDED (in vitro)
- Pawr (pro-apoptotic WT1 regulator): S223 GRYKSTIsAPEEEIL in ATG16 (in vivo and in vitro); S124 GDEEEPDsAPEKGRS (in vivo and in vitro)
- Pdcl (phosducin like): S18 EKLQYYYstsEDEDs (in vitro, human kinase); T19 KLQYYYstsEDEDsD (in vitro, human kinase); S20 LQYYYstsEDEDsDH (in vitro, human kinase)
- Polr2f (RNA polymerase II, I and III subunit F): S2 ______MsDNEDNFD (in vitro, human kinase)
- Ppp1r1b (protein phosphatase 1, regulatory (inhibitor) subunit 1B): S45 LFRVSEHssPEEESS in DARPP-32 (in vitro, human kinase); S97 LQTISNLsENQAsEE in DARPP-32 (in vitro, human kinase); S102 NLsENQAsEEEDELG in DARPP-32 (in vitro, human kinase); S45 LFRVSEHssPEEESS in DARPP-32 (in vitro, cow kinase); S102 NLsENQAsEEEDELG in DARPP-32 (in vitro, cow kinase)
- Psma3 (proteasome 20S subunit alpha 3): S250 sLKEEDEsDDDNM__ (in vitro, human kinase); S243 AEkyAKEsLKEEDEs (in vitro, human kinase); S243 AEkyAKEsLKEEDEs (in vitro); S250 sLKEEDEsDDDNM__ (in vitro)
- Rela (RELA proto-oncogene, NF-kB subunit): S528 SGLPNGLsGDEDFSs (in vivo, human kinase)
- Rfc1 (replication factor C subunit 1): S71 RIIyDsDsESEETVQ (in vitro, human kinase); T110 PVTYIsEtDEDDDFL (in vitro, human kinase); S69 KKRIIyDsDsESEET (in vitro, human kinase)
- Ric8a (RIC8 guanine nucleotide exchange factor A): S435 GRPEGQYsEDEDtDT in Ric8 (in vitro, human kinase); T440 QYsEDEDtDTEEYRE in Ric8 (in vitro, human kinase); S522 ETMEGQLssDPDsDP (in vitro, human kinase); S523 TMEGQLssDPDsDPD (in vitro, human kinase); S527 QLssDPDsDPD____ (in vitro, human kinase); S435 GRPEGQYsEDEDtDT in Ric8 (in vitro); T440 QYsEDEDtDTEEYRE in Ric8 (in vitro)
- Rps6kb1 (ribosomal protein S6 kinase B1): S40 DQPEDAGsEDELEEG (in vitro, human kinase); S40 DQPEDAGsEDELEEG (in vivo); S17 DQPEDAGsEDELEEG (in vivo)
- Scn2a (sodium voltage-gated channel alpha subunit 2): S1124 LNTEEFSsEsDMEES in Na_trans_assoc (in vitro, human kinase); S1126 TEEFSsEsDMEESKE in Na_trans_assoc (in vitro, human kinase); S1112 VPIALGEsDFENLNT in Na_trans_assoc (in vitro, human kinase)
- Slc18a2 (solute carrier family 18 member A2): S514 GDDEEsEsD______ (in vitro, human kinase); S512 PIGDDEEsEsD____ (in vitro, human kinase)
- Slc28a2 (solute carrier family 28 member 2): S46 EEVTQGHsLKDGLGH (in vivo, human kinase)
- Sp1 (Sp1 transcription factor): T669 SYCGKRFtRsDELQR in zf-C2H2 (in vitro)
- Stx1a (syntaxin 1A): S14 ELRTAKDsDDDDDVt (in vitro, human kinase); S14 ELRTAKDsDDDDDVt (in vivo and in vitro)
- Stx1b (syntaxin 1B): S14 ELRSAKDsDDEEEVV (in vitro, human kinase)
- Syt1 (synaptotagmin 1): T112 DVKDLGKtMKDQALK (in vitro)
- Tagln (transgelin): T139 ALGSLAVtKNDGHYR in CH (in vivo)
- Trhr (thyrotropin releasing hormone receptor): S383 YVsTtKVsFDDtCLA (in vitro, human kinase); T365 KEsDRFstELDDItV (in vitro, human kinase); T371 stELDDItVTDtYVs (in vitro, human kinase)
- Tubb3 (tubulin, beta 3 class III): S444 YEDDDEEsEAQGPK_ (in vitro)
- Wasl (WASP like actin nucleation promoting factor): S481 RSKAIHssDEDEDDD (in vivo and in vitro, human kinase); S480 KRSKAIHssDEDEDD (in vivo and in vitro, human kinase)
- Yy1 (YY1 transcription factor): S117 EVVGGDDsDGLRAED (in vivo)
